EC 3.2.1.54: cyclomaltodextrinase (BRENDA) (part 1 of 4)
Reaction: Cyclomaltodextrin + H2O = linear maltodextrin
Class: Hydrolases > Glycosylases > Glycosidases, i.e. enzymes that hydrolyse O- and S-glycosyl compounds
Synonyms: More, cycloheptaglucanase, cyclohexaglucanase, cyclodextrinase, cyclomaltodextrin dextrin-hydrolase, CD-ase, thermophilic CDase, H-17 CDase, H-17 thermostable CDase, cytoplasmic decycling maltodextrinase, Lsp26X-Mdase, neopullulanase, CDase, CDA, Cyclomaltodextrin hydrolase, decycling, CMD, AglB, CD-/pullulan-hydrolyzing enzyme, CymH, CD-degrading enzyme, alpha-amylase, alpha-amylase II, TVA II, PFTA, CDase I-5, AfCda13, LsCda13, cyclomaltodextrinase, RA.04, maltodextrin glucosidase, Env cda13A, FspCMD, CD-hydrolyzing amylase, TK1770, LLCD
BRENDA pathways: glycogen biosynthesis; starch degradation
KEGG pathways: Biosynthesis of secondary metabolites; Starch and sucrose metabolism
MetaCyc pathways: glycogen biosynthesis I (from ADP-D-Glucose); glycogen degradation I; starch degradation III; starch degradation IV; trehalose biosynthesis V

Kitahata, S.; Taniguchi, M.; Beltran, S.D.; Sugimoto, T.; Okada, S. Purification and some properties of cyclodextrinase from Bacillus coagulans (1983), Agric. Biol. Chem., 47, 1441-1447.
Organisms: Weizmannia coagulans
Protein: gram positive bacterium, isolated from soil
Natural substrates and products: cyclomaltodextrins + H2O -> linear maltodextrins
Substrates and products: cyclomaltodextrin + H2O -> maltodextrin (alpha-, beta- and gamma); maltodextrins + H2O -> maltose + glucose; maltohexaose + H2O -> maltotetraose + maltose; maltopentaose + H2O -> maltose + maltotriose; maltotetraose + H2O -> 2 maltose; maltotriose + H2O -> ? (slowly); slowly: short chain amylose; not: maltose
Metals and ions: Mg2+ (increase activity to 112%/102%)
Inhibitors (-): Fe2+ (reduces activity to79%); Fe3+ (reduces activity to 50%); Hg2+ (reduces activity to 24%)
KM: 0.47 mM for gamma-cyclodextrin; 1.4 mM for maltohexaose; 2.3 mM for maltopentaose; 2.8 mM for beta-cyclodextrin; 4 mM for maltotetraose; 4.5 mM for maltotriose; 10 mM for alpha-cyclodextrin
Specific activity: 0.12 µmol/min/mg (crude enzyme)
Localisation: intracellular
Molecular weight: 62000 Da (SDS-PAGE)
pH optimum: 6.2
pH range: 5-8
Temperature optimum: 50 °C
pH stability: 6-7.3 (40°C, 2 h stable)
Thermal stability: 40 °C (stable up at pH 6.0-7.3 on 2 h incubation); 45 °C (stable at temperatures below , pH 7)
Purification: not completely purified, minor contamination in ultracentrifugation

DePinto, J.A.; Campbell, L.L. Purification and properties of the cyclodextrinase of Bacillus macerans (1968), Biochemistry, 7, 121-125.
Organisms: Paenibacillus macerans, Paenibacillus macerans ATCC 8514
Protein: ATCC8514 [Paenibacillus macerans, Paenibacillus macerans ATCC 8514]
Natural substrates and products: cyclomaltodextrins + H2O -> linear maltodextrins [Paenibacillus macerans, Paenibacillus macerans ATCC 8514]
Substrates and products: alpha-cyclomaltodextrin + H2O -> alpha-D-glucose + maltose [Paenibacillus macerans, Paenibacillus macerans ATCC 8514]; cyclomaltodextrin + H2O => maltodextrin [Paenibacillus macerans, Paenibacillus macerans ATCC 8514]
KM: 2.62 mM for alpha-cyclodextrin [Paenibacillus macerans]; 2.65 mM for beta-cyclodextrin [Paenibacillus macerans]
Specific activity: 5 µmol/min/mg (crude enzyme, purified 1fold) [Paenibacillus macerans]; 175 µmol/min/mg [Paenibacillus macerans]
pH optimum: 6.2-6.4 [Paenibacillus macerans]
pH range: 6-7.6 [Paenibacillus macerans]
Temperature range: 30-55 °C [Paenibacillus macerans]
Purification: purified 40fold, highly purified, not completely free from contaminations [Paenibacillus macerans]

DePinto, J.A.; Campbell, L.L. Pattern of action of the amylase and the cyclodextrinase of Bacillus macerans (1968), Arch. Biochem. Biophys., 125, 253-258.
Organisms: Paenibacillus macerans, Paenibacillus macerans ATCC 8514
Protein: ATCC8514 [Paenibacillus macerans, Paenibacillus macerans ATCC 8514]
Substrates and products: cyclomaltodextrin + H2O => maltodextrin (opening the ring of the cyclic dextrins forming a linear molecule with corresponding number of glucose units) [Paenibacillus macerans, Paenibacillus macerans ATCC 8514]; maltodextrins + H2O -> maltose + glucose (linear, enzyme degrades the linear molecules by splitting off maltose units from the nonreducing end of the chain) [Paenibacillus macerans, Paenibacillus macerans ATCC 8514]; maltoheptaose + H2O -> D-glucose + maltose + ? [Paenibacillus macerans]; maltohexaose + H2O -> maltotetraose + maltose [Paenibacillus macerans, Paenibacillus macerans ATCC 8514]; maltopentaose + H2O -> maltose + maltotriose [Paenibacillus macerans, Paenibacillus macerans ATCC 8514]; maltotetraose + H2O -> 2 maltose [Paenibacillus macerans, Paenibacillus macerans ATCC 8514]
Purification: purified 40fold, highly purified, not completely free from contaminations [Paenibacillus macerans]

Antenucci, R.N.; Palmer, J.K. Enzymatic degradation of alpha- and beta-cyclodextrins by bacteroides of the human colon (1984), J. Agric. Food Chem., 32, 1316-1321.
Organisms: Bacteroides ovatus, Bacteroides ovatus 3524, Parabacteroides distasonis, Parabacteroides distasonis C18-7
Protein: 3524 [Bacteroides ovatus, Bacteroides ovatus 3524]; C18-7 [Parabacteroides distasonis, Parabacteroides distasonis C18-7]
Substrates and products: alpha-cyclodextrin + H2O -> linear maltodextrins [Parabacteroides distasonis, Parabacteroides distasonis C18-7]; alpha-cyclodextrin + H2O -> glucose + maltose + maltotriose [Parabacteroides distasonis, Parabacteroides distasonis C18-7]; beta-cyclodextrin + H2O -> glucose + maltose + maltotriose + maltotetraose [Parabacteroides distasonis, Parabacteroides distasonis C18-7]; cyclodextrin + H2O -> glucose + ? (alpha and beta) [Bacteroides ovatus, Bacteroides ovatus 3524]; cyclomaltodextrin + H2O -> maltodextrin (product: linear, glucose only) [Bacteroides ovatus, Bacteroides ovatus 3524]; cyclomaltodextrin + H2O -> maltodextrin (product: series of maltooligomers) [Parabacteroides distasonis, Parabacteroides distasonis C18-7]
Localisation: intracellular [Parabacteroides distasonis, Bacteroides ovatus]
Source tissue: colon (cell-bound in Bacteroides) [Parabacteroides distasonis, Bacteroides ovatus]
pH optimum: 7 (crude enzyme) [Parabacteroides distasonis, Bacteroides ovatus]
pH range: crude enzyme [Bacteroides ovatus]
Temperature optimum: 37 °C (pH 7, expected conditions of the human colon environment) [Parabacteroides distasonis, Bacteroides ovatus]; 42 °C (crude enzyme, incubation at 37°C and higher for longer than 24 h, significant loss of activity) [Bacteroides ovatus]; 55 °C (crude enzyme, incubation at 4-55°C for 48 h, little loss of activity) [Parabacteroides distasonis]
Temperature range: 10-70 °C [Bacteroides ovatus]; 30-70 °C [Parabacteroides distasonis]
pH stability: 6.8 (37°C) [Parabacteroides distasonis, Bacteroides ovatus]
Thermal stability: 4-55 °C (48 h, little loss of activity) [Parabacteroides distasonis]; 37 °C (24 h, significant loss of activity) [Bacteroides ovatus]

Kitahata, S.; Okada, S. Hydrolytic action on various maltosides by an enzyme from Bacillus coagulans (1985), Carbohydr. Res., 137, 217-225.
Organisms: Weizmannia coagulans
Substrates and products: 2-O-alpha-maltosylglucose + H2O -> ?; 4-O-alpha-D-glucosylsucrose + H2O -> ?; cyclomaltodextrin + H2O -> maltodextrin; cyclomaltoheptaose + H2O -> ?; cyclomaltohexaose + H2O -> ?; isopanose + H2O -> ?; maltohexaose + H2O -> maltotetraose + maltose; maltopentaose + H2O -> maltose + maltotriose; maltotetraose + H2O -> 2 maltose; maltotriitol + H2O -> ?; maltotriose + H2O -> ?; hydrolyses by detaching one maltose unit, recognizes maltose residues at non-reducing end of various maltosides and hydrolyzes (1, 4)-, (1, 2)-, (1, 3)-and (1, 6)-alpha-D-glucosidic linkages and the glucosidic linkages between D-glucose and phenol, D-glucose and D-glucitol, and D-glucose and D-fructose adjacent to the maltose molecule; phenyl alpha-maltoside + H2O -> ?
KM: 5.3 mM for maltotriose; 5.5 mM for Phenyl alpha-maltoside; 17 mM for 4-O-alpha-D-glucosylsucrose; 21 mM for 2-O-alpha-maltosylglucose; 28 mM for isopanose; 110 mM for maltotriitol
Purification: purified to homogeneity

Badal, C.S.; Zeikus, J.G. Characterization of thermostable cyclodextrinase from Clostridium thermohydrosulfuricum 39E (1990), Appl. Environ. Microbiol., 9, 2941-2943.
Organisms: Thermoanaerobacter thermohydrosulfuricus, Thermoanaerobacter thermohydrosulfuricus 39E
Protein: 39E [Thermoanaerobacter thermohydrosulfuricus, Thermoanaerobacter thermohydrosulfuricus 39E]
Substrates and products: amylose + H2O -> ? (53% hydrolysis) [Thermoanaerobacter thermohydrosulfuricus, Thermoanaerobacter thermohydrosulfuricus 39E]; beta-cyclodextrin + H2O -> glucose + maltose + long chain linear oligomers [Thermoanaerobacter thermohydrosulfuricus, Thermoanaerobacter thermohydrosulfuricus 39E]; cyclomaltodextrin + H2O -> maltodextrin (alpha-cyclodextrin 100% hydrolysis, beta-cyclodextrin 67% hydrolysis, gamma-cyclodextrin 8%) [Thermoanaerobacter thermohydrosulfuricus, Thermoanaerobacter thermohydrosulfuricus 39E]; starch + H2O -> glucose + maltose (50% hydrolysis) [Thermoanaerobacter thermohydrosulfuricus, Thermoanaerobacter thermohydrosulfuricus 39E]
Inhibitors (-): p-chloromercuribenzoate [Thermoanaerobacter thermohydrosulfuricus]
Specific activity: 14.5 µmol/min/mg [Thermoanaerobacter thermohydrosulfuricus]
pH optimum: 6 [Thermoanaerobacter thermohydrosulfuricus]
pH range: 5-8 [Thermoanaerobacter thermohydrosulfuricus]
Temperature optimum: 65 °C (beta-cyclodextrin as substrate) [Thermoanaerobacter thermohydrosulfuricus]
Temperature range: 50-80 °C [Thermoanaerobacter thermohydrosulfuricus]
pH stability: 5.5 [Thermoanaerobacter thermohydrosulfuricus]
Thermal stability: 60-70 °C (enzyme half-life 402 min at 60°C, 180 min at 65°C, 75 min at 70°C) [Thermoanaerobacter thermohydrosulfuricus]
Purification: partially purified 205fold [Thermoanaerobacter thermohydrosulfuricus]

Yoshida, A.; Iwasaki, Y.; Akiba, T.; Horikoshi, K. Purification and properties of cyclomaltodextrinase from alkalophilic Bacillus sp. (1991), J. Ferment. Bioeng., 71, 226-229.
Organisms: Niallia circulans
Substrates and products: alpha-cyclodextrin + H2O -> ?; beta-cyclodextrin + H2O -> maltose + maltotriose + maltotetraose + maltopentaose + maltoheptaose + glucose; cyclomaltodextrin + H2O -> maltodextrin (product: maltooligosaccharides); gamma-cyclodextrin + H2O -> ?; maltodextrins + H2O -> maltose + glucose; maltoheptaose + H2O -> D-glucose + maltose + ?; maltohexaose + H2O -> maltotetraose + maltose; maltopentaose + H2O -> maltose + maltotriose; maltotetraose + H2O -> 2 maltose; maltotriose + H2O -> ?
Inhibitors (-): Ag+; Cu2+; dodecylbenzenesulfonate (0.1%); Hg2+; p-chloromercuribenzoate; SDS (0.1%)
KM: 0.8 mM for maltoheptaose; 0.8 mM for gamma-cyclodextrin; 1.2 mM for maltopentaose; 1.3 mM for maltohexaose; 1.8 mM for beta-cyclodextrin; 3.2 mM for alpha-cyclodextrin; 7.4 mM for maltotetraose; 12.5 mM for maltotriose
Specific activity: 14.8 µmol/min/mg (gel filtration)
Subunits: dimer (2 * 67000, molecular weight estimated to be 126000 by gel filtration, 67000 by SDS-PAGE)
Molecular weight: 67000 Da (2 * 67000, molecular weight estimated to be 126000 by gel filtration, 67000 by SDS-PAGE); 126000 Da (MW estimation, gel filtration)
pH optimum: 6
pH range: 5-8
Temperature optimum: 50 °C
Temperature range: 30-55 °C (no activity at 60°C)
pH stability: 6-10 (40°C, 30 min stable)
Storage: 4°C, one month without any loss of activity
Purification: purified 252fold

Oguma, T.; Kikuchi, M.; Mizusawa, K. Hydrolysis of branched cyclodextrins by a cyclodextrin-hydrolyzing enzyme from Bacillus sphaericus E-244 (1991), FEBS Lett., 290, 13-16.
Organisms: Lysinibacillus sphaericus, Lysinibacillus sphaericus E-244
Protein: E-244 [Lysinibacillus sphaericus, Lysinibacillus sphaericus E-244]
Substrates and products: glucosyl-alpha-cyclodextrin + H2O -> 6,3-O-alpha-D-glucosylmaltohexaose (branched alpha-cyclodextrin, synonym 6-O-alpha-D-glucosylmaltohexaose) [Lysinibacillus sphaericus, Lysinibacillus sphaericus E-244]; glucosyl-beta-cyclodextrin + H2O -> 6,4-O-alpha-D-glucosylmaltoheptaose (branched beta-cyclodextrin, synonym 6-O-alpha D-glucosylmaltoheptaose) [Lysinibacillus sphaericus, Lysinibacillus sphaericus E-244]; maltosyl-alpha-cyclodextrin + H2O -> 6,3-O-alpha-D-maltosylmaltohexaose (branched alpha-cyclodextrin, synonym 6-O-alpha-D-maltosylcyclomaltohexaose) [Lysinibacillus sphaericus, Lysinibacillus sphaericus E-244]; maltosyl-beta-cyclodextrin -> 6,4-O-alpha-D-maltosylmaltoheptaose (branched beta-cyclodextrin, synonym 6-O-alpha-D-maltosylcyclomaltoheptaose) [Lysinibacillus sphaericus, Lysinibacillus sphaericus E-244]

Bradley, M.K.; Lindsay, J.A. Reclassification of a thermostable alpha-glucosidase from Bacillus subtilis H-17 as a cyclomaltodextrinase (1992), Enzyme Microb. Technol., 14, 194-196.
Organisms: Bacillus subtilis
Protein: H-17, transformed with Bacillus caldolyticus C2 DNA
Substrates and products: alpha-cyclodextrin + H2O -> maltose + glucose; alpha-cyclodextrin + H2O -> glucose + maltose + maltotriose; amylopectin + H2O -> maltose + ? (product: degraded slowly by cleavage of maltose units from the nonreducing ends); amylose + H2O -> ? (12%); beta-cyclodextrin + H2O -> maltose + glucose; beta-cyclodextrin + H2O -> maltose + maltotriose + maltotetraose + maltopentaose + maltoheptaose + glucose; maltodextrins + H2O -> maltose + glucose (linear, enzyme degrades the linear molecules by splitting off maltose units from the nonreducing end of the chain); maltoheptaose + H2O -> D-glucose + maltose + ?; maltohexaose + H2O -> maltotetraose + maltose; maltopentaose + H2O -> maltose + maltotriose; maltotetraose + H2O -> 2 maltose; maltotriose + H2O -> ?; pullulan + H2O -> glucose + panose + isopanose + large saccharides containing alpha 1,6-glucosidic bonds; starch + H2O -> glucose + maltose (10%; product: degraded slowly by cleavage of maltose units from the nonreducing ends)
KM: 0.91 mM for maltoheptaose; 0.93 mM for alpha-cyclodextrin
Thermal stability: 65 °C
Names used: H-17 CDase; H-17 thermostable CDase

Podkovyrov, S.M.; Zeikus, J.G. Structure of the gene encoding cyclomaltodextrinase from Clostridium thermohydrosulfuricum 39E and characterization of the enzyme purified from Escherichia coli (1992), J. Bacteriol., 8, 5400-5405.
Organisms: Thermoanaerobacter thermohydrosulfuricus, Thermoanaerobacter thermohydrosulfuricus 39E
Protein: 39E [Thermoanaerobacter thermohydrosulfuricus, Thermoanaerobacter thermohydrosulfuricus 39E]
Substrates and products: alpha-cyclodextrin + H2O -> maltose + D-glucose [Thermoanaerobacter thermohydrosulfuricus]; amylopectin + H2O -> maltose + ? (rate of hydrolysis less than 5% of the rate of alpha-cyclodextrin hydrolysis) [Thermoanaerobacter thermohydrosulfuricus]; amylose + H2O -> ? (less than 5% of the rate of alpha-cyclodextrin hydrolysis) [Thermoanaerobacter thermohydrosulfuricus]; beta-cyclodextrin + H2O -> glucose + maltose + long chain linear oligomers [Thermoanaerobacter thermohydrosulfuricus, Thermoanaerobacter thermohydrosulfuricus 39E]; cyclomaltodextrin + H2O -> maltodextrin [Thermoanaerobacter thermohydrosulfuricus, Thermoanaerobacter thermohydrosulfuricus 39E]; gamma-cyclodextrin + H2O -> maltose + D-glucose [Thermoanaerobacter thermohydrosulfuricus]; glycogen + H2O -> ? (relative rate of hydrolysis 0,1%) [Thermoanaerobacter thermohydrosulfuricus]; maltodextrins + H2O -> maltose + glucose (linear, enzyme degrades the linear molecules by splitting off maltose units from the nonreducing end of the chain) [Thermoanaerobacter thermohydrosulfuricus, Thermoanaerobacter thermohydrosulfuricus 39E]; maltoheptaose + H2O -> D-glucose + maltose + ? [Thermoanaerobacter thermohydrosulfuricus]; maltohexaose + H2O -> maltotetraose + maltose [Thermoanaerobacter thermohydrosulfuricus]; maltopentaose + H2O -> maltose + maltotriose [Thermoanaerobacter thermohydrosulfuricus]; maltotetraose + H2O -> 2 maltose [Thermoanaerobacter thermohydrosulfuricus]; maltotriose + H2O -> ? (slowly) [Thermoanaerobacter thermohydrosulfuricus, Thermoanaerobacter thermohydrosulfuricus 39E]; not: maltose [Thermoanaerobacter thermohydrosulfuricus, Thermoanaerobacter thermohydrosulfuricus 39E]; pullulan + H2O -> glucose + panose + isopanose + large saccharides containing alpha 1,6-glucosidic bonds (rate of hydrolysis less than 5% of the rate of alpha-cyclodextrin hydrolysis) [Thermoanaerobacter thermohydrosulfuricus]; starch + H2O -> glucose + maltose [Thermoanaerobacter thermohydrosulfuricus]
Inhibitors (-): Ag+ [Thermoanaerobacter thermohydrosulfuricus]; Cu2+ [Thermoanaerobacter thermohydrosulfuricus]; Hg2+ [Thermoanaerobacter thermohydrosulfuricus]; N-bromosuccinimide [Thermoanaerobacter thermohydrosulfuricus]; p-chloromercuribenzoate [Thermoanaerobacter thermohydrosulfuricus]; Zn2+ [Thermoanaerobacter thermohydrosulfuricus]
KM: 1.3 mM for gamma-cyclodextrin [Thermoanaerobacter thermohydrosulfuricus]; 2.1 mM for beta-cyclodextrin [Thermoanaerobacter thermohydrosulfuricus]; 2.5 mM for alpha-cyclodextrin [Thermoanaerobacter thermohydrosulfuricus]
Specific activity: 62 µmol/min/mg (gel filtration) [Thermoanaerobacter thermohydrosulfuricus]
Molecular weight: 66000 Da (monomer SDS-PAGE) [Thermoanaerobacter thermohydrosulfuricus]; 68030 Da (denatured protein estimated by SDS-PAGE, native enzyme determined by gel filtration) [Thermoanaerobacter thermohydrosulfuricus]
pH optimum: 5.9 [Thermoanaerobacter thermohydrosulfuricus]
pH range: 4-10 [Thermoanaerobacter thermohydrosulfuricus]
Temperature optimum: 65 °C (beta-cyclodextrin as substrate) [Thermoanaerobacter thermohydrosulfuricus]
Temperature range: 50-75 °C [Thermoanaerobacter thermohydrosulfuricus]
Thermal stability: 65 °C (incubation for 1 h led to a 15% loss of activity) [Thermoanaerobacter thermohydrosulfuricus]
Cloning: plasmid pPG22, expression in Escherichia coli [Thermoanaerobacter thermohydrosulfuricus]
Purification: gene encoding enzyme cloned in Escherichia coli, expressed and purified 12fold from Escherichia coli [Thermoanaerobacter thermohydrosulfuricus]
Names used: thermophilic CDase [Thermoanaerobacter thermohydrosulfuricus]

Bender, H. Purification and characterization of a cyclodextrin-degrading enzyme from Flavobacterium sp. (1993), Appl. Microbiol. Biotechnol., 39, 714-719.
Organisms: Flavobacterium sp.
Substrates and products: alpha-cyclodextrin + H2O -> glucose + maltose + maltotriose; cyclomaltodextrin + H2O -> maltodextrin; gamma-cyclodextrin + H2O -> glucose + maltose + maltotriose + maltotetraose + maltopentaose + maltohexaose + maltoheptaose + maltooctaose; maltodextrins + H2O -> maltose + glucose (6 to 8 membered maltooligosaccharides); maltoheptaose + H2O -> D-glucose + maltose + ?; maltohexaose + H2O -> maltotetraose + maltose; maltotriose + H2O -> ?; pullulan + H2O -> glucose + panose + isopanose + large saccharides containing alpha 1,6-glucosidic bonds; starch + H2O -> glucose + maltose (product: glucose minor early product, + maltotriose + maltotetraose)
KM: 0.244 mM for beta-cyclodextrin
Specific activity: 60 µmol/min/mg (CM-Servacel, pH 6.7); 100 µmol/min/mg (beta-cyclodextrin as substrate)
Localisation: cell bound
Molecular weight: 62000 Da
pH optimum: 6-7.5
pH range: 5.8-7.8
Thermal stability: 60 °C (enzyme is not thermostable, above 60°C more than 80% activity loss)
Purification: purified to 94% homogeneity

Galvin, N.M.; Kelly, C.T.; Fogarty, W.M. Purification and properties of the cyclodextrinase of Bacillus sphaericus ATCC 7055 (1994), Appl. Microbiol. Biotechnol., 42, 46-50.
Organisms: Lysinibacillus sphaericus
Protein: ATCC 7055
Substrates and products: alpha-cyclomaltodextrin + H2O -> alpha-D-glucose + maltose; beta-cyclodextrin + H2O -> maltose + glucose; beta-cyclodextrin + H2O -> glucose + maltose + maltotriose + maltotetraose; branched cyclodextrins + H2O -> glucose + maltose; cyclomaltodextrin + H2O -> maltodextrin; gamma-cyclodextrin + H2O -> glucose + maltose + maltotriose + maltotetraose + maltopentaose + maltohexaose + maltoheptaose + maltooctaose; glucosyl-beta-cyclodextrin + H2O -> 6,4-O-alpha-D-glucosylmaltoheptaose; maltoheptaose + H2O -> D-glucose + maltose + ?; maltopentaose + H2O -> maltose + maltotriose; maltosyl-alpha-cyclodextrin + H2O -> 6,3-O-alpha-D-maltosylmaltohexaose; maltosyl-beta-cyclodextrin -> 6,4-O-alpha-D-maltosylmaltoheptaose; pullulan + H2O -> glucose + panose + isopanose + large saccharides containing alpha 1,6-glucosidic bonds; starch + H2O -> glucose + maltose
Activators (+): 2-deoxy-D-glucose (0.01 M, relative activity 140%); glucosamine (0.01 M, relative activity 133%); glucose (0.01 M, relative activity 143%); glucose 6-phosphate (0.005 M, relative activity 111%); maltose (0.01 M, relative activity 140%); miglitol (1 mg/ml, relative activity 107%)
Inhibitors (-): acarbose
KM: 3.9 mM for beta-cyclodextrin; 4 mM for alpha-cyclodextrin; 4.2 mM for gamma-cyclodextrin; 5.8 mM for maltoheptaose; 6.1 mM for maltohexaose; 7.5 mM for maltotetraose; 14 mM for maltotriose
Specific activity: 366.3 µmol/min/mg (homogenous by SDS-PAGE)
Molecular weight: 91200-95000 Da (gel filtration)
pH optimum: 6-6.5 (97% activity at pH 7)
Temperature optimum: 40 °C
pH stability: 6-7 (100% stable)
Thermal stability: 40 °C (100% stable for 30 min up to 40°C)

Bender, H. Purification and characterization of a soluble, cytoplasmic decycling maltodextrinase from a Lactobacillus species, strain 26X, isolated from kitchen waste water (1995), Appl. Microbiol. Biotechnol., 43, 838-843.
Organisms: Lactobacillus sp.
Substrates and products: cyclomaltodextrin + H2O -> maltodextrin; hydroxyethyl-beta-cyclodextrin + H2O -> ?; hydroxypropyl-beta-cyclodextrin + H2O -> ?; methyl-beta-cyclodextrin + H2O -> ?; pullulan + H2O -> glucose + panose + isopanose + large saccharides containing alpha 1,6-glucosidic bonds; starch + H2O -> glucose + maltose
Specific activity: 125 µmol/min/mg (beta-cyclodextrin as substrate)
Molecular weight: 62000 Da
pH optimum: 5-7.2
pH stability: 4.8-7.2 (30°C, 6 h stable)
Thermal stability: 65 °C (10 min at 65°C)
Purification: purified to 93% homogeneity
Names used: cytoplasmic decycling maltodextrinase; Lsp26X-Mdase

Zhong, W.; Zheng, Z.S.; Jun, Y.S. Purification and properties of cyclodextrinase from Bacillus stearothermophilus HY-1 (1996), Appl. Biochem. Biotechnol., 59, 63-75.
Organisms: Geobacillus stearothermophilus, Geobacillus stearothermophilus HY-1
Protein: HY-1 [Geobacillus stearothermophilus, Geobacillus stearothermophilus HY-1]
Substrates and products: alpha-cyclodextrin -> maltotriose + maltose + glucose [Geobacillus stearothermophilus, Geobacillus stearothermophilus HY-1]; amylopectin + H2O -> maltose + ? [Geobacillus stearothermophilus]; amylose + H2O -> ? [Geobacillus stearothermophilus, Geobacillus stearothermophilus HY-1]; beta-cyclodextrin + H2O -> maltose + D-glucose [Geobacillus stearothermophilus]; cyclomaltodextrin + H2O -> maltodextrin [Geobacillus stearothermophilus, Geobacillus stearothermophilus HY-1]; gamma-cyclodextrin + H2O -> maltose + D-glucose [Geobacillus stearothermophilus]; maltodextrins + H2O -> maltose + glucose (linear, enzyme degrades the linear molecules by splitting off maltose units from the nonreducing end of the chain) [Geobacillus stearothermophilus, Geobacillus stearothermophilus HY-1]; pullulan + H2O -> panose + maltose + glucose [Geobacillus stearothermophilus]; starch + H2O -> glucose + maltose [Geobacillus stearothermophilus, Geobacillus stearothermophilus HY-1]
Metals and ions: Mg2+ (increase activity to 112%/102%) [Geobacillus stearothermophilus]
Inhibitors (-): Cu2+ [Geobacillus stearothermophilus]; Fe3+ (slight inhibition) [Geobacillus stearothermophilus]; Hg2+ [Geobacillus stearothermophilus]; Pb2+ [Geobacillus stearothermophilus]; Zn2+ [Geobacillus stearothermophilus]
KM: 1.67 mM for beta-cyclodextrin [Geobacillus stearothermophilus]; 1.79 mM for alpha-cyclodextrin [Geobacillus stearothermophilus]; 2.5 mM for gamma-cyclodextrin [Geobacillus stearothermophilus]; 8.3 mM for pullulan [Geobacillus stearothermophilus]
Specific activity: 33.4 µmol/min/mg (affinity chromatography) [Geobacillus stearothermophilus]
Molecular weight: 61000 Da [Geobacillus stearothermophilus]
pH optimum: 6.2 [Geobacillus stearothermophilus]
pH range: 5-7.5 [Geobacillus stearothermophilus]
Temperature optimum: 55 °C [Geobacillus stearothermophilus]
Temperature range: 40-70 °C [Geobacillus stearothermophilus]
pH stability: 5.8-7.6 [Geobacillus stearothermophilus]
Thermal stability: 50 °C (stable at temperatures below) [Geobacillus stearothermophilus]; 60 °C [Geobacillus stearothermophilus]
Purification: purified 230fold [Geobacillus stearothermophilus]

Feederle, R.; Pajatsch, M.; Kremmer, E.; Böck, A. Metabolism of cyclodextrins by Klebsiella oxytoca M5a1: purification and characterisation of a cytoplasmically located cyclodextrinase (1996), Arch. Microbiol., 165, 206-212.
Organisms: Klebsiella oxytoca, Klebsiella oxytoca M5a1
Protein: M5a1 [Klebsiella oxytoca, Klebsiella oxytoca M5a1]
Substrates and products: alpha-cyclodextrin + H2O -> maltose + maltotriose [Klebsiella oxytoca, Klebsiella oxytoca M5a1]; beta-cyclodextrin + H2O -> maltose + maltotriose [Klebsiella oxytoca, Klebsiella oxytoca M5a1]; cyclomaltodextrin + H2O -> maltodextrin [Klebsiella oxytoca, Klebsiella oxytoca M5a1]; gamma-cyclodextrin + H2O -> maltose + maltotriose [Klebsiella oxytoca, Klebsiella oxytoca M5a1]; maltodextrins + H2O -> maltose + glucose [Klebsiella oxytoca, Klebsiella oxytoca M5a1]
KM: 1.2 mM for gamma-cyclodextrin [Klebsiella oxytoca]; 3.9 mM for beta-cyclodextrin [Klebsiella oxytoca]; 50 mM for alpha-cyclodextrin [Klebsiella oxytoca]
Localisation: cytoplasm [Klebsiella oxytoca]
Molecular weight: 69000 Da (gel filtration) [Klebsiella oxytoca]
pH optimum: 7 (crude enzyme) [Klebsiella oxytoca]
Temperature optimum: 23 °C [Klebsiella oxytoca]
Temperature range: 10-34 °C [Klebsiella oxytoca]
Thermal stability: 40 °C (irreversibel inactivated at 40°C) [Klebsiella oxytoca]
Cloning: gene cymH, pCYMH, expression in Escherichia coli JM109 [Klebsiella oxytoca]

Pajatsch,M.; Böck, A.; Boos, W. Enzymatic preparation of radiolabeled linear maltodextrins and cyclodextrins of high specific activity from [14C]maltose using amylomaltase, cyclodextrin glucosyltransferase and cyclodextrinase (1998), Carbohydr. Res., 307, 375-379.
Organisms: Klebsiella oxytoca, Klebsiella oxytoca M5a1
Protein: M5a1 [Klebsiella oxytoca, Klebsiella oxytoca M5a1]
Substrates and products: cyclomaltodextrin + H2O -> maltodextrin [Klebsiella oxytoca, Klebsiella oxytoca M5a1]
Application: analysis (synthesis of radiolabeled linear and cyclic maltodextrins as tools for metabolism investigation) [Klebsiella oxytoca]

Kim, T.J.; Shin, J.H.; Oh, J.H.; Kim, M.J.; Lee, S.B.; Ryu, S.; Kwon, K.; Kim, J.W.; Choi, E.H.; Robyt, J.F.; Park, K.H. Analysis of the gene encoding cyclomaltodextrinase from alkalophilic Bacillus sp. I-5 and cgaracterization of enzymatic properties (1998), Arch. Biochem. Biophys., 353, 221-227.
Organisms: Bacillus sp. (in: Bacteria), Bacillus sp. (in: Bacteria) I-5
Protein: I-5 [Bacillus sp. (in: Bacteria), Bacillus sp. (in: Bacteria) I-5]
Substrates and products: acarbose + H2O -> ? (pseudotetrasaccharide inhibitor of glucosidases and alpha-amylases, binding the active sites of the enzyme) [Bacillus sp. (in: Bacteria), Bacillus sp. (in: Bacteria) I-5]; cyclomaltodextrin + H2O -> maltodextrin [Bacillus sp. (in: Bacteria), Bacillus sp. (in: Bacteria) I-5]; pullulan + H2O -> glucose + panose + isopanose + large saccharides containing alpha 1,6-glucosidic bonds [Bacillus sp. (in: Bacteria), Bacillus sp. (in: Bacteria) I-5]; starch + H2O -> glucose + maltose [Bacillus sp. (in: Bacteria), Bacillus sp. (in: Bacteria) I-5]
Metals and ions: Ba2+ (relative activity 101.5%) [Bacillus sp. (in: Bacteria)]; Ca2+ (activated and stabilized by Ca2+, relative activity 128.7%) [Bacillus sp. (in: Bacteria)]
Activators (+): EDTA (5 mM EDTA, activity increases more than 2fold, relative activity 237.2%) [Bacillus sp. (in: Bacteria)]; EGTA (increases activity about 2.3fold, relative activity 236.3%) [Bacillus sp. (in: Bacteria)]
Inhibitors (-): Ag+ [Bacillus sp. (in: Bacteria)]; Cr3+ (relative activity 58.4%) [Bacillus sp. (in: Bacteria)]; Cu2+ [Bacillus sp. (in: Bacteria)]; Fe3+ (relative activity 37.7%) [Bacillus sp. (in: Bacteria)]; Li+ (relative activity 75.5%) [Bacillus sp. (in: Bacteria)]; Mg2+ (relative activity 43%) [Bacillus sp. (in: Bacteria)]; Mn2+ (relative activity 64.2%) [Bacillus sp. (in: Bacteria)]; Ni2+ (relative activity 72.2%) [Bacillus sp. (in: Bacteria)]; Zn2+ (relative activity 5.6%) [Bacillus sp. (in: Bacteria)]
Specific activity: 148 µmol/min/mg (crude enzyme, purification 1fold) [Bacillus sp. (in: Bacteria)]
Molecular weight: 63000 Da (MW deduced from the nucleotide sequence 64884) [Bacillus sp. (in: Bacteria)]
pH optimum: 6-7 (pullulan as substrate) [Bacillus sp. (in: Bacteria)]; 6 (soluble starch, the optimum pH depending on the substrate) [Bacillus sp. (in: Bacteria)]; 7 (beta-cyclodextrin as substrate) [Bacillus sp. (in: Bacteria)]
Temperature optimum: 40-50 °C (in the presence of Ca2+) [Bacillus sp. (in: Bacteria)]; 50 °C (pullulan, optimum temperature variable depending on the substrate) [Bacillus sp. (in: Bacteria)]
Temperature range: 30-80 °C [Bacillus sp. (in: Bacteria)]
Thermal stability: 60 °C (thermal activity more than 80% in presence of Ca2+) [Bacillus sp. (in: Bacteria)]
Cloning: CDase I-5 gene, pBR322, expression in Escherichia coli MC1061 [Bacillus sp. (in: Bacteria)]
Purification: gene encoding enzyme cloned in Escherichia coli, expressed and purified from Escherichia coli [Bacillus sp. (in: Bacteria)]

Matzke, J.; Herrmann, A.; Schneider, E.; Bakker, E.P. Gene cloning, nucleotide sequence and biochemical properties of a cytoplasmic cyclomaltodextrinase (neopullunase) from Alicyclobacillus acidocaldarius, reclassification of a group of enzymes (2000), FEMS Microbiol. Lett., 183, 55-61.
Organisms: Alicyclobacillus acidocaldarius, Alicyclobacillus acidocaldarius ATCC 27009
Protein: ATCC27009 [Alicyclobacillus acidocaldarius, Alicyclobacillus acidocaldarius ATCC 27009]
Substrates and products: cyclomaltodextrin + H2O -> maltodextrin [Alicyclobacillus acidocaldarius, Alicyclobacillus acidocaldarius ATCC 27009]; pullulan + H2O -> panose + maltose + glucose [Alicyclobacillus acidocaldarius, Alicyclobacillus acidocaldarius ATCC 27009]; starch + H2O -> glucose + maltose [Alicyclobacillus acidocaldarius, Alicyclobacillus acidocaldarius ATCC 27009]
Localisation: cytoplasm [Alicyclobacillus acidocaldarius]
Molecular weight: 66000 Da (monomer SDS-PAGE) [Alicyclobacillus acidocaldarius]
pH optimum: 5.5 [Alicyclobacillus acidocaldarius]
pH range: 4-7 [Alicyclobacillus acidocaldarius]
Temperature optimum: 55 °C [Alicyclobacillus acidocaldarius]
Temperature range: 20-70 °C [Alicyclobacillus acidocaldarius]
Cloning: cdaA gene, pJM30, expression in Escherichia coli DK6F [Alicyclobacillus acidocaldarius]
Names used: neopullulanase [Alicyclobacillus acidocaldarius]

Kim, M.J.; Park, W.S.; Lee, H.S.; Kim, T.J.; Shin, J.H.; Yoo, S.H.; Cheong, T.K.; Ryu, S.; Kim, J.C.; Kim, K.W.; Moon, T.W.; Robyt, J.F.; Park, K.H. Kinetics and inhibition of cyclomaltodextrinase from alkalophilic Bacillus sp. I-5 (2000), Arch. Biochem. Biophys., 373, 110-115.
Organisms: Bacillus sp. (in: Bacteria), Bacillus sp. (in: Bacteria) I-5
Protein: I-5 [Bacillus sp. (in: Bacteria), Bacillus sp. (in: Bacteria) I-5]
Substrates and products: acarbose + H2O -> ? (pseudotetrasaccharide inhibitor of glucosidases and alpha-amylases, binding the active sites of the enzyme) [Bacillus sp. (in: Bacteria), Bacillus sp. (in: Bacteria) I-5]; alpha-cyclomaltodextrin + H2O -> alpha-D-glucose + maltose [Bacillus sp. (in: Bacteria), Bacillus sp. (in: Bacteria) I-5]; beta-cyclodextrin + H2O -> ? [Bacillus sp. (in: Bacteria), Bacillus sp. (in: Bacteria) I-5]; soluble starch + H2O -> ? [Bacillus sp. (in: Bacteria), Bacillus sp. (in: Bacteria) I-5]
KM: 0.83 mM for beta-cyclodextrin [Bacillus sp. (in: Bacteria)]; 0.92 mM for gamma-cyclodextrin [Bacillus sp. (in: Bacteria)]; 1.23 mM for alpha-cyclodextrin [Bacillus sp. (in: Bacteria)]; 2.11 mM for pullulan [Bacillus sp. (in: Bacteria)]; 3.01 mM for soluble starch [Bacillus sp. (in: Bacteria)]
Molecular weight: 63000 Da (MW deduced from the nucleotide sequence 64884) [Bacillus sp. (in: Bacteria)]
Cloning: CDase I-5 gene, pBR322, expression in Escherichia coli MC1061 [Bacillus sp. (in: Bacteria)]